MNXR111393: N-acetyl-D-glucosamine-6-sulfate 6-sulfohydrolase

Reaction: G13073 + H2O = G13074 + sulfate
Not balanced or not checked.
Compounds:
- G13073 (MNXM147492; keggG:G13073)
- H2O (WATER; mnx:WATER), H2O, charge 0, SMILES [H]O[H]
- G13074 (MNXM148301; keggG:G13074)
- sulfate (MNXM58; chebi:16189), O4S, charge -2, SMILES O=S(=O)([O-])[O-]
EC numbers: 3.1.6.14 (N-acetylglucosamine-6-sulfatase)

The same reaction in each source database:
- KEGG R07808 (N-acetyl-D-glucosamine-6-sulfate 6-sulfohydrolase): G13073 + H2O <=> G13074 + Sulfate
